Text mining of the figure suggests these Homo sapiens genes: ATM, APLF, PARP1, PARP2, H2AX, PCGF2, CHD4, EZH2, CHD3, MTA1, CHD2, RNF8

Caption: PARylation is required for chromatin structural changes following DNA damage. (A) PARP1 facilitates the binding of the MRN complex, which is known as the first DNA damage sensor, being responsible for the recruitment of ATM. Following PARP1 auto-activation, amplified in liver cancer 1 (ALC1) is implicated in nucleosome sliding by interacting with histones in a PARP- and aprataxin and PNK-like factor (APLF)-dependent manner. (B) ATM phosphorylates H2A.X at S139, resulting in the recruitment of RNF8 and RNF168. RNF8 catalyses the K63-linked poly-ubiquitylation of H1, while RNF168 is responsible for the ubiquitylation of H2A at K13 and K15. PARP1 promotes the recruitment of SMARCA5 to DSB sites and its subsequent interaction with RNF168. PARylated APLF, recognizing branched PAR chains catalysed by PARP2, participates in H3 removal during DNA repair. Furthermore, PARP1-mediated accumulation of chromodomain helicase DNA binding protein 2 (CHD2) leads to dynamic exchange of H3 to H3.3. (C) Members of the NuRD and polycomb complex, involving metastasis associated protein 1 (MTA1), CHD3, CHD4, polycomb group ring finger 2 (PCGF2), polycomb group ring finger 4 (BMI1), and enhancer of zeste homolog 2 (EZH2) take part in transcription inhibition through a PARP-mediated pathway.
Paper: PARylation During Transcription: Insights into the Fine-Tuning Mechanism and Regulation. Zoltán G. Páhi, et al. Cancers (Basel). 2020 Jan;12(1):183. PMC7017041, F4
Pathway figure: PARylation is required for chromatin structural changes following DNA damage
